MNXR194313: reaction in the MetaNetX namespace

Reaction: NADH + H(+) + benzophenone = diphenylmethanol + NAD(+)
Mass and charge balanced.
Compounds:
- NADH (MNXM10; chebi:57945), C21H27N7O14P2, charge -2, SMILES NC(=O)C1=CN([C@@H]2O[C@H](COP(=O)([O-])OP(=O)([O-])OC[C@H]3O[C@@H](N4C=NC5=C4N=CN=C5N)[C@H](O)[C@@H]3O)[C@@H](O)[C@H]2O)C=CC1
- H(+) (MNXM1; mnx:PROTON), H, charge 1, SMILES [H+]
- benzophenone (MNXM43587; chebi:41308), C13H10O, charge 0, SMILES O=C(C1=CC=CC=C1)C1=CC=CC=C1
- diphenylmethanol (MNXM1119308; chebi:156087), C13H12O, charge 0, SMILES OC(C1=CC=CC=C1)C1=CC=CC=C1
- NAD(+) (MNXM8; chebi:57540), C21H26N7O14P2, charge -1, SMILES NC(=O)C1=CC=C[N+]([C@@H]2O[C@H](COP(=O)([O-])OP(=O)([O-])OC[C@H]3O[C@@H](N4C=NC5=C4N=CN=C5N)[C@H](O)[C@@H]3O)[C@@H](O)[C@H]2O)=C1

The same reaction in each source database:
- Rhea 64704: diphenylmethanol + NAD(+) = benzophenone + NADH + H(+)
